# Asialoglycoprotein receptor 2 (gene ASGR2, UniProt Q2KIU5, BMDBP02072)

Organism: Bos taurus
Type: enzyme
General function: Involved in receptor activity

## Associated metabolites
Sucrose